Pathway figure: Proposed model for the Gpr4, Gpa1-activated cAMP signaling pathway in C
Paper: G Protein-coupled Receptor Gpr4 Senses Amino Acids and Activates the cAMP-PKA Pathway in Cryptococcus neoformans. Chaoyang Xue, et al. Mol Biol Cell. 2006 Feb;17(2):667-679. PMC1356578, F10
Automatic matches of the figure's words to Homo sapiens gene names (unchecked): PROKR1, GPR4, HAND1, TMEM54

Caption: Proposed model for the Gpr4, Gpa1-activated cAMP signaling pathway in C. neoformans. Two signal inputs to the cAMP signaling pathway are proposed in this model and involve nutrient transport and sensing. Fermentable carbon sources, such as glucose, are transported into the cell via hexose transporters and phosphorylated by hexose kinases to produce glucose-6-phosphate (Glu6P), which in turn regulates Cac1 or Gpa1 activation to engage cAMP signaling. Glucose may also be sensed by an unknown receptor to activate the cAMP pathway. Gpr4 may also play a role in low glucose concentration sensing based on the cAMP assay results. In this model, Gpr4 is an amino acid sensor and interacts with Gpa1 to regulate downstream elements of the cAMP pathway. This model does not exclude that other proteins such as methionine permease may participate in ligand sensing via direct or indirect interactions with Gpr4. Hxt, hexose transporters; Hxk, hexose kinases; Glu6P, glucose-6-phosphate.
